Relations of Homo sapiens MAP3K13 in INOH, through Pathway Commons
These relations were computed from reaction records, so a cited paper may support only one of the underlying steps. Where INOH names a whole class, such as kinases, every member is listed, tested or not.

MAP3K13 changes the state of AKT1 [PMID 13678960, 15996891, 16303314]; AKT2 [PMID 13678960, 15996891, 16303314]; AKT3 [PMID 13678960, 15996891, 16303314].
MAP3K13 controls phosphorylation of AKT1 [PMID 15996891, 16303314]; AKT2 [PMID 15996891, 16303314]; AKT3 [PMID 15996891, 16303314].